Organism: Streptococcus pyogenes serotype M12 (strain MGAS9429)

Sub-pathway: S-adenosyl-L-methionine from L-methionine
Step 1 of 1: S-adenosylmethionine synthase, gene metK (MGAS9429_Spy1152), UniProt Q1JL80, EC 2.5.1.6
  L-methionine + ATP + H2O = S-adenosyl-L-methionine + phosphate + diphosphate [RHEA:21080]
  Cofactors: Mg(2+), K(+)
  Location: Cytoplasm
  Evidence for the pathway: by sequence model

Pathway: S-adenosyl-L-methionine biosynthesis (amino-acid biosynthesis) in Streptococcus pyogenes serotype M12 (strain MGAS9429).
